MNXR105526: Amino Acid-Polyamine-Organocation (APC)

Reaction: L-alanine [side 1] + L-threonine [side 2] = L-alanine [side 2] + L-threonine [side 1]
Mass and charge balanced. Transport between compartments.
Compounds:
- L-alanine (MNXM1105732; chebi:57972), C3H7NO2, charge 0, SMILES C[C@H]([NH3+])C(=O)[O-]
- L-threonine (MNXM142; chebi:57926), C4H9NO3, charge 0, SMILES C[C@@H](O)[C@H]([NH3+])C(=O)[O-]
EC numbers: 2.A.3.8.1

The same reaction in each source database:
- BiGG r1569 (Amino Acid-Polyamine-Organocation (APC)): L-Alanine [cytosol] + L-Threonine [extracellular] = L-Threonine [cytosol] + L-Alanine [extracellular]
- Rhea 74027: L-threonine(out) + L-alanine(in) = L-threonine(in) + L-alanine(out)
- VMH r1569: L-alanine [extracellular] + L-threonine [cytosol] => L-alanine [cytosol] + L-threonine [extracellular]
